Mirt1 (MGI:MGI:1922001)
GO-CAM causal activity model. Organism: Mus musculus.

Annotated activities:
- Mirt1 acts causally upstream of or within response to wounding [expression pattern: PMID 24917243]